SBML model, repository matthiaskoenig/sbmlutils: ball-and-stick.ode

XPP model
This model was converted from XPP ode format to SBML using sbmlutils-0.1.5a6.
" ball and stick model w 2 comps " copied from model_I_long_range_better_offset.ode " Na params close enough to accept this as wildtype cocktail model. " Can change only 2 out of 3 passive parameters. The last one is dependent to preserve total input resistance. # # conductances in nS, resistances in GOhm # currents in pA # Voltages in mV # time in ms # capacitances in pF
# Larger soma capacitance, but still low leak # 3-steps: 16, 36, 56 # Params: gaxon=1.8, NaP=0.1, NaT=350, gKs=1, gaKs=550, Cm=15, Ca=10, gL=0.1, gaL=3, eleak=-55, ealeak=-59
# principles: # - good for spike height => gaxon, Cm = (3, 20); (1.6, 15) # - gaKs > gNaT makes longer delay # - lowering gaL increases first spike voltage offset # - high gaKs makes spike asymmetric with slow depolarization # - lowering Cm increases spike height # - decreasing gaxon makes spikes shorter and more asymmetric, but requires more current to fire # - increasing zi increases offset slightly
# firing rate rules: # - increasing gl decreases galeak and therefore increases f # - increasing gaxon increases f # - increasing zi increases f # - reducing Ca increases f!
# Params: gaxon=1, NaP=0.14, NaT=350, gKs=1, gaKs=550, Cm=15, Ca=10, gL=0.1, gaL=dep(zi), zi=1.6, eleak=-60, ealeak=-60 # pros: nice spike height, goes up to >-10mV # cons: threshold @ -50mV, spikes a bit too short
# Params: gaxon=1.6, NaP=0.05, NaT=450, gKs=1, gaKs=500, Cm=15, Ca=10, gL=0.1, gaL=dep(zi), zi=1.6, eleak=-60, ealeak=-60 # pros: nice spike height, goes up to >-10mV, threshold @ -40mV # cons: initial rate too high, spike shape not nice, too small
# Params: gaxon=1.6, NaP=0.08, NaT=260, gKs=1, gaKs=1000, Cm=15, Ca=10, gL=0.1, gaL=dep(zi), zi=1.6, eleak=-60, ealeak=-60 # pros: nice spike height, asymmetric spike shape, initial rate low # cons: threshold @ -45mV, offset a bit too small
# Params: NaP=0.08, NaT=300, gKs=1, gaKs=1000, Cm=15, Ca=10, gaxon=1.6, gL=0.1, gaL=dep(zi), zi=1.1, eleak=-60, ealeak=-60 # pros: nice spike height, asymmetric spike shape, initial rate low, threshold @ -40mV # cons: starts firing at 14 pA, must compare f-I curve to recordings
# TODO: make mlab figure and attach to bif.lyx
#dV/dt=-1/c*(gKs*mKs^4*(V-EK) + gKf*mKf^4*(fh*hKf+(1-fh)*hKf2)*(V-EK) + gNa*mNa^3*hNa*(V-ENa) + gleak*(V-Eleak)-I)
# soma voltage dVm/dt=-1/Cm*(IksVm+IkfVm+gleak*(Vm-Eleak)-I+gaxon*(Vm-Va))
# axon compartment voltage dVa/dt=-1/Ca*(IksVa+IkfVa+Ina+Inap+galeak*(Va-Ealeak)+gaxon*(Va-Vm))
#slow K # orig = 5.1 par gKs=1 gaKs=700 minfKs(V) = 1/(1+exp((V+12.85)/(-19.91))) mtauKs(V) = 2.03 + 1.96 /(1+exp((V-29.83)/3.32)) dmKsVm/dt=(minfKs(Vm)-mKsVm)/mtauKs(Vm) dmKsVa/dt=(minfKs(Va)-mKsVa)/mtauKs(Va) IksVm=gKs*mKsVm^4*(Vm-EK) IksVa=gaKs*mKsVa^4*(Va-EK) aux IksVm=IksVm aux IksVa=IksVa
#fast K with 2 inactivation time constants dmKfVm/dt=(minfKf(Vm)-mKfVm)/mtauKf(Vm) dhKfVm/dt=(hinfK(Vm)-hKfVm)/htauK(Vm) dhKf2Vm/dt=(hinfK2(Vm)-hKf2Vm)/116 IkfVm=gKf*mKfVm^4*(fh*hKfVm + (1-fh)*hKf2Vm)*(Vm-EK) dmKfVa/dt=(minfKf(Va)-mKfVa)/mtauKf(Va) dhKfVa/dt=(hinfK(Va)-hKfVa)/htauK(Va) dhKf2Va/dt=(hinfK2(Va)-hKf2Va)/116 IkfVa=gaKf*mKfVa^4*(fh*hKfVa + (1-fh)*hKf2Va)*(Va-EK) minfKf(V) = 1/(1+exp((V+17.55)/(-7.27))) mtauKf(V) = 1.94+2.66/(1+exp((V-8.12)/7.96)) hinfK(V) = 1/(1+exp((V+45)/6)) htauK(V) = 1.79+515.8/(1+exp((V+147.4)/(28.66))) # mistake; should be hinfK == hinfK2 hinfK2(V) = 1/(1+exp((V+44.2)/1.5)) aux IkfVm=IkfVm aux IkfVa=IkfVa
#na # from O'Dowd and Aldrich (1988) dmNa/dt=(minfNa(Va)-mNa)/mtauNa(Va) dhNa/dt=(hinfNa(Va)-hNa)/htauNa(Va) Ina=gNa*mNa^3*hNa*(Va-ENa) # gNa reported as 500 pS/pF, multiply with C=20 pF par gNa=180 minfNa(V) = 1/(1+exp((V+29.13)/(-8.922))) mtauNa(V) = 0.1270 + 3.434/(1+exp((V+45.35)/(5.98))) hinfNa(V) = 1/(1+exp((V+47)/5)) htauNa(V) = 0.36 + exp(-(V+20.65)/(10.47)) aux Ina=Ina
# NaP from DmNav10 of WHL oocyte #1 dmNaP/dt=(minfNaP(Va)-mNaP)/mtauNaP(Va) Inap=(gNaP+modgNaP)*mNaP*(Va-ENa) par gNaP=.01 minfNap(V) = 1/(1+exp((V+48.77)/(-3.68))) mtauNap(V) = 1 aux Inap=Inap
global 1 t {I=Ihold} global 1 t-10 {I=Ipulse} global 1 t-510 {I=Ihold}
# initial conditions for settled at I=-6.5 # easiest way is to get this is to save "info" from File menu # after running for a long while and then doing a "run last" init VM=-68.81670299025546 VA=-64.34801596094069 MKSVM=0.05673345401938218 MKSVA=0.07000969210752514 MKFVM=0.0008650853390965969 HKFVM=0.9814660312384692 HKF2VM=0.9839995279862832 MKFVA=0.001598416867905559 HKFVA=0.961752460873017 HKF2VA=0.9900602079074428 MNA=0.01894063272630685 HNA=0.9695223296922046 MNAP=0.01429909346846636
@ total=600,bounds=10000000000,meth=euler,dt=.001, nout=100, maxstor=10000000
# window ranges @ xlo=0, xhi=600, ylo=-65, yhi=0
# do a I range from -9 to +51 with 7 steps
# do a I range from 5 to +45 with 2 steps
par Cm=10 Ca=1.8 Ipulse=-6.5
# conserve total input resistance par zi=2.1
# connection strength par gaxon=1.3 gleak=0.05
# make some parameters dependent to preserve zi gad=1/zi-gleak galeak=1/(1/gad-1/gaxon)
par eleak=-55 ealeak=-55 Ihold=-6.5
# unneeded pars at the end par gKf=1 gaKf=200 par ENa=45 EK=-80 I=0 fh=.95 modNaAct=0 modNaInact=0 modgNaP=0
done
This file has been produced by sbmlutils.
Copyright © 2017 Matthias Koenig
Redistribution and use of any part of this model, with or without modification, are permitted provided that the following conditions are met:
Redistributions of this SBML file must retain the above copyright notice, this list of conditions and the following disclaimer.
Redistributions in a different form must reproduce the above copyright notice, this list of conditions and the following disclaimer in the documentation and/or other materials provided with the distribution.


Rules and equations
- d(vm)/dt = (-1) / cm * (iksvm + ikfvm + gleak * (vm - eleak) - i + gaxon * (vm - va))
- d(va)/dt = (-1) / ca * (iksva + ikfva + ina + inap + galeak * (va - ealeak) + gaxon * (va - vm))
- d(mksvm)/dt = (minfks(vm) - mksvm) / mtauks(vm)
- d(mksva)/dt = (minfks(va) - mksva) / mtauks(va)
- d(mkfvm)/dt = (minfkf(vm) - mkfvm) / mtaukf(vm)
- d(hkfvm)/dt = (hinfk(vm) - hkfvm) / htauk(vm)
- d(hkf2vm)/dt = (hinfk2(vm) - hkf2vm) / 116
- d(mkfva)/dt = (minfkf(va) - mkfva) / mtaukf(va)
- d(hkfva)/dt = (hinfk(va) - hkfva) / htauk(va)
- d(hkf2va)/dt = (hinfk2(va) - hkf2va) / 116
- d(mna)/dt = (minfna(va) - mna) / mtauna(va)
- d(hna)/dt = (hinfna(va) - hna) / htauna(va)
- d(mnap)/dt = (minfnap(va) - mnap) / mtaunap(va)
- iksvm = gks * mksvm^4 * (vm - ek)
- iksva = gaks * mksva^4 * (va - ek)
- ikfvm = gkf * mkfvm^4 * (fh * hkfvm + (1 - fh) * hkf2vm) * (vm - ek)
- ikfva = gakf * mkfva^4 * (fh * hkfva + (1 - fh) * hkf2va) * (va - ek)
- ina = gna * mna^3 * hna * (va - ena)
- inap = (gnap + modgnap) * mnap * (va - ena)
- gad = 1 / zi - gleak
- galeak = 1 / (1 / gad - 1 / gaxon)
- t = time

Functions
- max(x, y) = {x if x > y; otherwise y}
- min(x, y) = {x if x < y; otherwise y}
- heav(x) = {0 if x < 0; 0.5 if x = 0; 1 if x > 0; otherwise 0}
- mod(x, y) = {x - y * ceiling(x / y) if x < 0 xor y < 0; otherwise x - y * floor(x / y)}
- minfks(v) = 1 / (1 + exp((v + 12.85) / (-19.91)))
- mtauks(v) = 2.03 + 1.96 / (1 + exp((v - 29.83) / 3.32))
- minfkf(v) = 1 / (1 + exp((v + 17.55) / (-7.27)))
- mtaukf(v) = 1.94 + 2.66 / (1 + exp((v - 8.12) / 7.96))
- hinfk(v) = 1 / (1 + exp((v + 45) / 6))
- htauk(v) = 1.79 + 515.8 / (1 + exp((v + 147.4) / 28.66))
- hinfk2(v) = 1 / (1 + exp((v + 44.2) / 1.5))
- minfna(v) = 1 / (1 + exp((v + 29.13) / (-8.922)))
- mtauna(v) = 0.127 + 3.434 / (1 + exp((v + 45.35) / 5.98))
- hinfna(v) = 1 / (1 + exp((v + 47) / 5))
- htauna(v) = 0.36 + exp((-(v + 20.65)) / 10.47)
- minfnap(v) = 1 / (1 + exp((v + 48.77) / (-3.68)))
- mtaunap(v) = 1

Parameters
gks (gks = 1) = 1; gaks (gaks = 700) = 700; gna (gna = 180) = 180; gnap (gnap = .01) = 0.01; vm (vm = -68.81670299025546) = -68.8167; va (va = -64.34801596094069) = -64.348; mksvm (mksvm = 0.05673345401938218) = 0.0567335; mksva (mksva = 0.07000969210752514) = 0.0700097; mkfvm (mkfvm = 0.0008650853390965969) = 0.000865085; hkfvm (hkfvm = 0.9814660312384692) = 0.981466; hkf2vm (hkf2vm = 0.9839995279862832) = 0.984; mkfva (mkfva = 0.001598416867905559) = 0.00159842
hkfva (hkfva = 0.961752460873017) = 0.961752; hkf2va (hkf2va = 0.9900602079074428) = 0.99006; mna (mna = 0.01894063272630685) = 0.0189406; hna (hna = 0.9695223296922046) = 0.969522; mnap (mnap = 0.01429909346846636) = 0.0142991; cm (cm = 10) = 10; ca (ca = 1.8) = 1.8; ipulse (ipulse = -6.5) = -6.5; zi (zi = 2.1) = 2.1; gaxon (gaxon = 1.3) = 1.3; gleak (gleak = 0.05) = 0.05; eleak (eleak = -55) = -55
ealeak (ealeak = -55) = -55; ihold (ihold = -6.5) = -6.5; gkf (gkf = 1) = 1; gakf (gakf = 200) = 200; ena (ena = 45) = 45; ek (ek = -80) = -80; i (i = 0) = 0; fh (fh = .95) = 0.95; modnaact (modnaact = 0) = 0; modnainact (modnainact = 0) = 0; modgnap (modgnap = 0) = 0

Events
- e0: when t >= 0, set i = ihold
- e1: when t - 10 >= 0, set i = ipulse
- e2: when t - 510 >= 0, set i = ihold